Pathway: gluconeogenesis
Organism: Polynucleobacter asymbioticus (strain DSM 18221 / CIP 109841 / QLW-P1DMWA-1) (Polynucleobacter necessarius subsp. asymbioticus)

Class: Carbohydrate biosynthesis

Member: Fructose-1,6-bisphosphatase class 1, gene fbp (Pnuc_0669), UniProt A4SWM3, EC 3.1.3.11
  beta-D-fructose 1,6-bisphosphate + H2O = beta-D-fructose 6-phosphate + phosphate [RHEA:11064]
  Cofactors: Mg(2+)
  Location: Cytoplasm
  Evidence for the pathway: by sequence model
Member: Triosephosphate isomerase, gene tpiA (Pnuc_1053), UniProt A4SXQ5, EC 5.3.1.1
  D-glyceraldehyde 3-phosphate = dihydroxyacetone phosphate [RHEA:18585]
  Location: Cytoplasm
  Function: Involved in the gluconeogenesis. Catalyzes stereospecifically the conversion of dihydroxyacetone phosphate (DHAP) to D-glyceraldehyde-3-phosphate (G3P).
  Evidence for the pathway: by sequence model
